YDJ1 (SGD:S000005008)
Organism: Saccharomyces cerevisiae S288C
Type: Gene Ontology causal activity model

Annotated activities:
- YDJ1 has ATPase activator activity [direct assay: PMID 1400408, PMID 15342786]
- YDJ1 acts in protein targeting to ER [mutant phenotype: PMID 1473150]
- YDJ1 acts in 'de novo' protein folding [mutant phenotype: PMID 10567418]
- YDJ1 acts in ERAD pathway [mutant phenotype: PMID 15252059, PMID 15342786]
- YDJ1 acts in tRNA import into nucleus (part of cellular response to starvation) [mutant phenotype: PMID 25853343]
- YDJ1 acts in protein refolding [direct assay: PMID 9674429]
- YDJ1 acts in ubiquitin-dependent protein catabolic process (part of cellular response to heat) [mutant phenotype: PMID 25344756]
- YDJ1 acts in mitochondrial protein import pathway [mutant phenotype: PMID 1729605]
- YDJ1 has obsolete unfolded protein binding [direct assay: PMID 9774392]
- YDJ1 has zinc ion binding [automatically integrated combinatorial: PMID 30358795]
Other statements:
- YDJ1 (located in cytosol) [direct assay: PMID 1869583]
- YDJ1 (located in cytosol) [direct assay: PMID 8144572]
- YDJ1 (located in cytosol) [high throughput direct assay: PMID 26928762]
- YDJ1 (located in perinuclear region of cytoplasm) [direct assay: PMID 1869583]
- YDJ1 (part of TRC complex) [direct assay: PMID 20850366]